Caption: Schematic representation of pathway maps of significantly discriminant metabolites among GB extracts from different maturation stages. The metabolic pathway scheme was adapted from the KEGG database (http://www.genome.jp/kegg/). Each text color indicates a significantly discriminant metabolite with higher abundance in a particular maturation stage of GB; green: preharvest stages (IG and MG), red: harvest stage (PR), and purple: postharvest stages (FR and OR). Metabolites shown in black boxes were not detected in this study.
Paper: Unraveling dynamic metabolomes underlying different maturation stages of berries harvested from Panax ginseng. Mee Youn Lee, et al. J Ginseng Res. 2020 May;44(3):413-423. PMC7195594, F6
Pathway figure: Pathway maps of significantly discriminant metabolites among GB extracts from different maturation stages
